TaaH, Flavin-dependent S-hydroxylase (MITE MITE0000343; uniprot UPI00041FAA4D)

Cofactors: FAD, NAD
Hydroxylation of thiocarboxylic acid into sulfenic acid

Reaction 1: hydroxylation. Hydroxylation of thiocarboxylic acid into sulfenic acid
  CCC[C@H](C)C[C@H](C)[C@H](O)[C@@H](C)c1nc(C(=O)S)cs1 => CCC[C@H](C)C[C@H](C)[C@H](O)[C@@H](C)c1nc(C(=O)SO)cs1 (Hydroxylation of thiocarboxylic acid into sulfenic acid) [intermediate]
  reaction SMARTS: [#16:1]1:[#6:3](-[#6@@:9](-[#6@@:11](/[#8:13])-[#6@:12](-[#6:15]-[#6@@:16](\[#6:18])-[#6:17]-[#6:19]-[#6:20])\[#6:14])/[#6:10]):[#7:2]:[#6:4](-[#6:6](-[#16:8])=[#8:7]):[#6:5]:1>>[#16:1]1:[#6:3](-[#6@@:9](-[#6@@:11](/[#8:13])-[#6@:12](-[#6:15]-[#6@@:16](\[#6:18])-[#6:17]-[#6:19]-[#6:20])\[#6:14])/[#6:10]):[#7:2]:[#6:4](-[#6:6](-[#16:8]-[#8])=[#8:7]):[#6:5]:1
  EC 1.14.13
  evidence: In vitro assay, Knock-out studies; doi:10.1038/s41557-025-01833-9

References: doi:10.1038/s41557-025-01833-9